ExuR regulon
Erwinia carotovora subsp. atroseptica SCRI1043, RegPrecise 3

Biological process: Galacturonate utilization
Effector: Galacturonate
Regulator family: GntR/Others
Regulator locus tag: ECA0643
Regulog: ExuR - Enterobacteriales
Regulator type: Transcription factor
Regulation mode: repressor
Size: 4 genes in 4 operons
Method: comparative genomics reconstruction; positions are relative to the first gene's start codon

Regulated operons:
- uxaC. Site: TAATTGGTGTGATATCTTT at -67 (score 5.4). Genes: uxaC (ECA0645): Uronate isomerase (EC 5.3.1.12).
- exuT. Site: AAAGTTGTATGACAAATTA at -185 (score 6.2). Genes: exuT (ECA0644): Hexuronate transporter.
- exuR. Site: TAAGTGGTATAACAAATCA at -98 (score 5.9). Genes: exuR (ECA0643): D-galacturonate transcriptional repressor, GntR family.
- lfaR. Site: AAATTGGTTTACCAAATTG at -176 (score 4.8). Genes: lfaR (ECA1966): putative transcriptional regulator, LacI family.
